Data on one enzyme class from the literature (BRENDA) (part 1 of 4)

Reaction and mechanism:
- ATP + selenide + H2O = AMP + selenophosphate + phosphate (SPS catalyzes the exchange of the ATP gamma-phosphate group in the absence of selenide, suggesting that the beta-gamma-phosphate bond, but not the alpha-beta-phosphate bond, could be the initial cleavage site, formation of a phosphorylated enzyme intermediate, catalytic mechanism, overview); Aquifex aeolicus [Itoh 2008]
- ATP + selenide + H2O = AMP + selenophosphate + phosphate (bovine active SPS2 does not contain selenocysteine); Bos taurus [Zhang 2008a]
- ATP + selenide + H2O = AMP + selenophosphate + phosphate (catalytic mechanism of SPS2, overview); Bos taurus [Furumiya 2007]
- ATP + selenide + H2O = AMP + selenophosphate + phosphate (enzyme contains a selenocysteine residue at the active site); Haemophilus influenzae [Lacourciere 1999]
- ATP + selenide + H2O = AMP + selenophosphate + phosphate (mechanism); Escherichia coli [Mullins 1997]
- ATP + selenide + H2O = AMP + selenophosphate + phosphate (no pyrophosphorylated enzyme intermediate detectable); Escherichia coli [Liu 1997a]
- ATP + selenide + H2O = AMP + selenophosphate + phosphate (the existence of a pyrophosphorylated enzyme intermediate can be excluded); Escherichia coli [Walker 1998]

Natural substrates and products:
- Enterococcus faecalis lacks both the selenocysteine and selenouridine systems, but possesses orphan selenophosphate synthetase SelD; Enterococcus faecalis [Haft 2008]
- Haloarcula marismortui lacks both the selenocysteine and selenouridine systems, but possesses orphan selenophosphate synthetase SelD; Haloarcula marismortui [Haft 2008]
- SPS orthologs, SPS1 and SPS2, exist, and SPS2 is the one that synthesizes selenophosphate, while SPS1 does not; Aquifex aeolicus [Itoh 2008]
- SPS1 probably has a specialized, non-essential role in selenoprotein metabolism; Mus musculus [Xu 2007a]
- SPS2 is essential for generating the selenium donor for selenocysteine biosynthesis in mammals; Mus musculus [Xu 2007a]
- SPS2 is involved in the synthesis of selenophosphate for Sel synthesis, selen and selenoprotien metabolism, physiological functions, detailed overview; Homo sapiens [Pappas 2008]
- Sps2 is both a selenoprotein and a factor involved in synthesis of other selenoproteins; Mus musculus [Hoffmann 2007]
- a DNA replication-related element downstream from the initiation site of selenophosphate synthetase 2 gene is essential for its transcription; Drosophila melanogaster [Jin 2004]
- enzymes involved in selenium utilization, i.e. SelA/SelB and YbbB that define Sec and SeU pathways, respectively, and NADH oxidoreductase generating a SelD substrate, overview. Non-Sec utilization of selenium occurs in Enterococcus faecalis, metabolic labeling, overview; Enterococcus faecalis [Zhang 2008b]
- ATP + selenide + H2O -> AMP + selenophosphate + phosphate; Escherichia coli, Homo sapiens, Leishmania major, Trypanosoma brucei brucei, Trypanosoma brucei brucei 927 / 4 GUTat10.1 / TREU927, Mus musculus, Mus musculus C57BL/6, Drosophila melanogaster, Caenorhabditis elegans, Escherichia coli DH5alpha-T1 and BL21-Gold(DE3), Clostridioides difficile, Clostridioides difficile R20291 [Preabrazhenskaya 2009, Wang 2009, Faim 2013, Tobe 2016, Kamada 2016, Mariotti 2015, Preobrazhenskaya 2013, Oudouhou 2017, Na 2018, Scortecci 2020, McAllister 2017]
- ATP + selenide + H2O -> AMP + selenophosphate + phosphate (Sec replaces the catalytically essential Cys residue, SPS is strictly conserved in the organisms that utilize Sec and/or selenouridine); Aquifex aeolicus [Itoh 2008]
- ATP + selenide + H2O -> AMP + selenophosphate + phosphate (involved in synthesis of selenoproteins, that provide protection against oxidative stress by acting as cellular antioxidants); Drosophila melanogaster [Morey 2003]
- ATP + selenide + H2O -> AMP + selenophosphate + phosphate (provides selenophosphate, that can serve as selenium donor for the reaction in which 5-methylaminomethyl-2-thiouridine is converted to 5-methylaminomethyl-2-selenouridine); Salmonella enterica subsp. enterica serovar Typhimurium [Veres 1992]
- ATP + selenide + H2O -> AMP + selenophosphate + phosphate (provides the selenium donor substrate for the rRNA 2-selenouridine synthase reaction); Salmonella enterica subsp. enterica serovar Typhimurium [Veres 1994b]
- ATP + selenide + H2O -> AMP + selenophosphate + phosphate (required for synthesis of selenocysteine and seleno-tRNAs); Homo sapiens, Mus musculus [Guimaraes 1996]
- ATP + selenide + H2O -> AMP + selenophosphate + phosphate (required for synthesis of selenoproteins and therefore involved in cell differentiation and development); Drosophila melanogaster [Serras 2001]
- ATP + selenide + H2O -> AMP + selenophosphate + phosphate (the Sps1-encoded enzyme depends on a selenium salvage system that recycles L-selenocysteine); Homo sapiens [Tamura 2004]
- ATP + selenide + H2O -> AMP + selenophosphate + phosphate (the Sps2-encoded can function with a selenite assimilation system); Homo sapiens [Tamura 2004]
- ATP + selenide + H2O -> AMP + selenophosphate + phosphate (the enzyme is involved in biosynthesis of selenophosphate, that is the in vivo selenium donor for selenoprotein synthesis of Methanococcus maripaludis S2); Methanococcus maripaludis [Stock 2010]
- ATP + selenide + H2O -> AMP + selenophosphate + phosphate (the enzyme provides the biologically active selenium donor compound monoseleniumphosphate); Escherichia coli [Veres 1994a]
- ATP + selenide -> AMP + selenophosphate + phosphate; Bos taurus [Furumiya 2007]
- ATP + selenide -> AMP + selenophosphate + phosphate (SPS2); Mus musculus [Abe 2008]
- ATP + selenide -> AMP + selenophosphate + phosphate (SPS2 acts as an autoregulator of selenoprotein synthesis, selenocysteine biosynthesis, overview); Mus musculus [Xu 2007b]
- ATP + selenide -> AMP + selenophosphate + phosphate (SelD is a key factor for Se utilization by generating a Se donor compound and therefore discriminating Se from sulfur for further use); Enterococcus faecalis [Zhang 2008b]
- ATP + selenide -> AMP + selenophosphate + phosphate (selenophosphate synthetase catalyzes the activation of selenide with ATP to synthesize selenophosphate, the reactive selenium donor for biosyntheses of both the 21st amino acid selenocysteine and 2-selenouridine nucleotides in tRNA anticodons); Aquifex aeolicus [Matsumoto 2008]
- ATP + selenide -> AMP + selenophosphate + phosphate (selenophosphate synthetase produces the biologically active selenium donor compound, monoselenophosphate, from ATP and selenide, for the synthesis of selenocysteine); Trypanosoma brucei, Leishmania major [Sculaccio 2008]

Substrates and products:
- SPS1 shows no activity; Mus musculus [Abe 2008]
- Se in the form of the amino acid, selenocysteine, is incorporated into selenoproteins at UGA codons; Mus musculus [Hoffmann 2007]
- development of a non-radioactive assay for detection of selenophosphate synthetase activity using recombinant pyruvate diphosphate dikinase, PPDK, from Thermus thermophilus strain HB8 in an enzyme-coupled reaction system, overview; Homo sapiens [Kamada 2016]
- no activity by selenophosphate synthetase 1; Escherichia coli, Mus musculus, Drosophila melanogaster [Xu 2007c]
- 2'(3')-O-(2,4,6-trinitrophenyl)adenosine-5'-triphosphate + selenide + H2O -> 2'(3')-O-(2,4,6-trinitrophenyl)adenosine-5'-monophosphate + selenophosphate + phosphate (the compound is used as a synthetic analogue of the substrate ATP for the monitoring and quantitative analysis of the functional activity of SPS); Escherichia coli, Escherichia coli DH5alpha-T1 and BL21-Gold(DE3) [Preobrazhenskaya 2013]
- ATP + dithiothreitol + H2O -> ? (as effective as selenide); Salmonella enterica subsp. enterica serovar Typhimurium [Veres 1992]
- ATP + selenide + H2O -> AMP + selenophosphate + phosphate; Salmonella enterica subsp. enterica serovar Typhimurium, Escherichia coli, Rattus norvegicus, Methanococcus vannielii, Homo sapiens, Haemophilus influenzae, Mus musculus, Bos taurus, Drosophila melanogaster, Penaeus monodon, Methanococcus maripaludis [Veres 1994b, Kim 1994, Kim 1995, Kim 1993, Low 1995, Lacourciere 1999, Guimaraes 1996, Kim 1999, Xu 2007a, Chung 2006, Zhang 2008a, Lee 2011, Yeh 2012, Noinaj 2012, Stock 2010]
- ATP + selenide + H2O -> AMP + selenophosphate + phosphate (in the absence of selenide, ATP is converted completely to AMP and phosphate); Escherichia coli [Veres 1994a, Walker 1998]
- ATP + selenide + H2O -> AMP + selenophosphate + phosphate (in the absence of selenide, ATP is converted completely to AMP and phosphate; product: selenophosphate is derived from the gamma phosphoryl group and phosphate from the beta phosphoryl group of ATP); Escherichia coli [Liu 1997a]
- ATP + selenide + H2O -> AMP + selenophosphate + phosphate (selenide can be substituted by dithiothreitol, but only very poorly by L-selenocysteine and NaSH); Salmonella enterica subsp. enterica serovar Typhimurium [Veres 1992]
- ATP + selenide + H2O -> AMP + selenophosphate + phosphate (specific for ATP); Escherichia coli, Mus musculus [Veres 1994a, Kim 1997]
- ATP + selenide + H2O -> AMP + selenophosphate + phosphate (the gamma-phosphoryl group of the substrate ATP is cleaved in a kinetically competent reaction to form a phosphoryl-enzyme intermediate in the absence of the second substrate, selenide); Escherichia coli [Mullins 1997]
- ATP + selenide + H2O -> AMP + selenophosphate + phosphate (the phosphate moiety of selenophosphate is derived from the ATP gamma-phosphate group, while the orthophosphate is from the beta-phosphate group. Although Thr221 is not essential for the reaction, it contributes to the enzyme activity, probably by interacting with the ATP gamma-phosphate group and a water molecule. Sec/Cys13 and Lys16 are essential for the SPS catalysis. Thr221 and Gly222 interact with the gamma-phosphate group of ATP); Aquifex aeolicus [Itoh 2008]
- ATP + selenide + H2O <=> AMP + selenophosphate + phosphate; Escherichia coli [Liu 1997b]
- ATP + selenide -> AMP + selenophosphate + phosphate; Mus musculus, Enterococcus faecalis, Trypanosoma brucei, Leishmania major, Escherichia coli, Caenorhabditis elegans, Drosophila melanogaster [Xu 2007b, Zhang 2008b, Sculaccio 2008, Xu 2007c]
- ATP + selenide -> AMP + selenophosphate + phosphate (SPS2, the catalytically important selenocysteine residue is located at position 63); Mus musculus [Abe 2008]
- ATP + selenide -> AMP + selenophosphate + phosphate (the phosphate moiety of selenophosphate is derived from the ATP gamma-phosphate, while the orthophosphate is from the beta-phosphate); Aquifex aeolicus [Matsumoto 2008]

Cofactors:
- initial characterization of an unknown chromophore. Either the chromophore is directly involved in phosphoryl transfer or indirectly reflects a phosphorylation-dependent conformational change in selenophosphate synthetase; Escherichia coli [Wolfe 2003]
- 2'(3')-O-(2,4,6-trinitrophenyl)adenosine-5'-triphosphate (i.e. TNP-ATP, binding analysis of recombinant wild-type and mutant E197D to TNP-ATP, a synthetic fluorescent nucleotide analogue of ATP. The compound is used as a synthetic analogue of the substrate ATP for the monitoring and quantitative analysis of the functional activity of SPS. A non-linear regression analysis of the saturation curve of TNP-ATP binding to D197 SPS fitting to a model with 2 distinct binding sites with KDs different in order. Kinetics, overview); Escherichia coli [Preobrazhenskaya 2013]
- alpha,beta-methylene ATP (i.e. MPCPP, binding structure, overview); Aquifex aeolicus [Itoh 2008]
- ATP; Aquifex aeolicus, Mus musculus, Trypanosoma brucei, Leishmania major, Bos taurus, Escherichia coli, Caenorhabditis elegans, Drosophila melanogaster, Homo sapiens, Trypanosoma brucei brucei [Matsumoto 2008, Xu 2007b, Abe 2008, Sculaccio 2008, Furumiya 2007, Xu 2007c, Preabrazhenskaya 2009, Shim 2009, Wang 2009, Faim 2013, Tobe 2016, Kamada 2016, Mariotti 2015, Preobrazhenskaya 2013]
- ATP (the ATP-binding site is formed at the subunit interface of the homodimer. Four Asp residues coordinate four metal ions to bind the phosphate groups of AMPCPP. In the free SPS structure, the two loop regions in the ATP-binding site are not ordered, and no enzyme-associated metal is observed. This suggests that ATP binding, metal binding, and the formation of their binding sites are interdependent, Thr221 and Gly222 interact with the gamma-phosphate group of ATP); Aquifex aeolicus [Itoh 2008]

Enzyme: EC 2.7.9.3: selenide, water dikinase.
BRENDA pathways: selenocysteine biosynthesis
KEGG pathways: Selenocompound metabolism
MetaCyc pathways: L-selenocysteine biosynthesis I (bacteria); L-selenocysteine biosynthesis II (archaea and eukaryotes)
Protein:
- Escherichia coli, Salmonella enterica subsp. enterica serovar Typhimurium, Methanococcus vannielii, Rattus norvegicus, Mus musculus, Leishmania major, Drosophila melanogaster, Haemophilus influenzae, Homo sapiens, Bos taurus, Peptoclostridium acidaminophilum, no activity in Methanosarcina acetivorans, no activity in Methanosarcina mazei, no activity in Pyrobaculum aerophilum, no activity in Pyrobaculum calidifontis, no activity in Thermotoga maritima, Gallus gallus, Ciona intestinalis, no activity in Drosophila willistoni, Oikopleura dioica, Cardiocondyla obscurior, Trypanosoma cruzi, Clostridioides difficile, Clostridioides difficile R20291 [Veres 1994a, Veres 1994b, Walker 1998, Kim 1994, Kim 1995, Kim 1997, Liu 1997a, Liu 1997b, Mullins 1997, Jayakumar 2004, Wolfe 2003, Kim 1999, Jin 2004, Ogasawara 2005, Chung 2006, Zhang 2008a, Gursinsky 2008, Zhang 2008b, Yoo 2007, Preabrazhenskaya 2009, Shim 2009, Kim 2010, Han 2012, Lee 2011, Mariotti 2015]
- further papers [Fuessl 2014, Li 2016, Na 2018, Scortecci 2020, da Silva 2020, McAllister 2017]
- DNA sequence comparison; Haemophilus influenzae, Methanocaldococcus jannaschii [Guimaraes 1996]
- Sps1-encoded enzyme; Sps2-encoded enzyme; Homo sapiens [Tamura 2004]
- contains an active SPS-Sec and an inactive SPS-Gly isozyme; Molgula tectiformis [Mariotti 2015]
- contains an active SPS2-Sec and an inactive SPS1-Gly isozyme; Botryllus schlosseri [Mariotti 2015]
- gene selD; Escherichia coli, Drosophila melanogaster, Enterococcus faecalis, Trypanosoma brucei, Escherichia coli DH5alpha-T1 and BL21-Gold(DE3) [Kim 1995, Lacourciere 1999, Serras 2001, Morey 2003, Haft 2008, Sculaccio 2008, Xu 2007c, Preobrazhenskaya 2013]
- gene selD; selenocysteine containing enzyme; Haemophilus influenzae [Lacourciere 1999]
- gene sps2; Caenorhabditis elegans [Xu 2007c]
- selenoprotein genes are converted to Cys homologues or lost, and the Sec machinery degenerated and/or disappeared; no activity in Acyrthosiphon pisum, no activity in Coleoptera, no activity in Endopterygota, no activity in Hymenoptera, no activity in Lepidoptera [Mariotti 2015]
- the organism lacks any selenocysteine-containing proteins, but contains SPS1, which functions in a pathway unrelated to selenocysteine biosynthesis in selenoproteinless animals, overview; no activity in Bombyx mori, no activity in Tribolium castaneum [Lobanov 2008]
- two isozymes of SPS2; Bos taurus [Furumiya 2007]
- wild type and mutant enzymes; Escherichia coli [Kim 1993]
- wild type and mutant strain with a defective selD gene; Salmonella enterica subsp. enterica serovar Typhimurium [Veres 1992]
- F5CBP8 (tiger shrimp); Penaeus monodon [Yeh 2012]
- selD (O67139); Aquifex aeolicus [Matsumoto 2008]
- selD (O67139) (gene selD); Aquifex aeolicus [Itoh 2008]
- selD (P16456); Escherichia coli [Noinaj 2012]
- selD (P60820); Methanococcus maripaludis [Stock 2010]
- selD (Q182I1) (gene selD); Clostridioides difficile [Haft 2008]
- selD (Q5V6B2) (strain ATCC 43049, gene selD); Haloarcula marismortui [Haft 2008]
- selD (Q831E4) (gene selD); Enterococcus faecalis [Zhang 2008b]
- seld-1 (O62461); Caenorhabditis elegans [Mariotti 2015]
- SEPHS1 (P49903); Homo sapiens [Wang 2009]
- SEPHS1 (P49903) (gene selD); Homo sapiens [Low 1995]
- Sephs1 (Q8BH69) (gene SPS1); Mus musculus, Mus musculus C57BL/6 [Tobe 2016]
- Sephs2 (P97364); Mus musculus [Xu 2007b, Abe 2008]
- Sephs2 (P97364) (gene selD); Mus musculus [Guimaraes 1996]
- Sephs2 (P97364) (gene sps2); Mus musculus [Hoffmann 2007]
- Sephs2 (P97364) (genes sps2 and sps1); Mus musculus [Xu 2007c]
- Sephs2 (P97364), Sephs1 (Q8BH69); Mus musculus [Xu 2007a]
- SEPHS2 (Q99611); Homo sapiens [Pappas 2008, Oudouhou 2017, Na 2018]
- SEPHS2 (Q99611) (Sephs2); Homo sapiens [Mariotti 2015]
- SEPHS2 (Q99611) (gene Sephs2); Homo sapiens [Kamada 2016]
- SEPHS2 (Q99611) (gene selD); Homo sapiens [Guimaraes 1996]
- Sps1 (O18373) (gene ptuf/SelD or SPS1); Drosophila melanogaster [Mariotti 2015]
- SPS2 (Q38A34); Trypanosoma brucei, Trypanosoma brucei brucei, Trypanosoma brucei brucei 927 / 4 GUTat10.1 / TREU927, Trypanosoma brucei brucei 927/4 GUTat10.1 [Costa 2011, Faim 2013, da Silva 2020]
- SPS2 (Q4Q0M0); Leishmania major [Faim 2013, da Silva 2020]
- SPS2 (Q4Q0M0) (gene selD); Leishmania major [Sculaccio 2008]
- Sps2 (Q9VKY8); Drosophila melanogaster [Hirosawa-Takamori 2000]
- Sps2 (Q9VKY8) (SPS2); Drosophila melanogaster [Xu 2007c]

References:
[Veres 1994a] Veres, Z.; Kim, I.Y.; Scholz, T.D.; Stadtman, T.C. Selenophosphate synthetase. Enzyme properties and catalytic reaction (1994), J. Biol. Chem., 269, 10597-10603.
[Veres 1994b] Veres, Z.; Stadtman, T.C. A purified selenophosphate-dependent enzyme from Salmonella typhimurium catalyzes the replacement of sulfur in 2-thiouridine residues in tRNAs with selenium (1994), Proc. Natl. Acad. Sci. USA, 91, 8092-8096.
[Walker 1998] Walker, H.; Ferretti, J.A.; Stadtman, T.C. Isotope exchange studies on the Escherichia coli selenophosphate synthetase mechanism (1998), Proc. Natl. Acad. Sci. USA, 95, 2180-2185.
[Veres 1992] Veres, Z.; Tsai, L.; Scholz, T.D.; Politino, M.; Balaban, R.S.; Stadtman, T.C Synthesis of 5-methylaminomethyl-2-selenouridine in tRNAs: 31P NMR studies show the labile selenium donor synthesized by the selD gene product contains selenium bonded to phosphorus (1992), Proc. Natl. Acad. Sci. USA, 89, 2975-2979.
[Kim 1994] Kim, I.Y.; Stadtman, T.C. Effects of monovalent cations and divalent metal ions on Escherichia coli selenophosphate synthetase (1994), Proc. Natl. Acad. Sci. USA, 91:, 7326-7329.
[Kim 1995] Kim, I.Y.; Stadtman, T.C. Selenophosphate synthetase: detection in extracts of rat tissues by immunoblot assay and partial purification of the enzyme from the archaeon Methanococcus vannielii (1995), Proc. Natl. Acad. Sci. USA, 92, 7710-7713.
[Kim 1993] Kim, I.Y.; Veres, Z.; Stadtman, T.C. Biochemical analysis of Escherichia coli selenophosphate synthetase mutants (1993), J. Biol. Chem., 268, 27020-27025.
[Low 1995] Low, S.C.; Harney, J.W.; Berry, M.J. Cloning and functional characterization of human selenophosphate synthetase, an essential component of selenoprotein synthesis (1995), J. Biol. Chem., 270, 21659-21664.
[Kim 1997] Kim, I.Y.; Guimaraes, M.J.; Zlotnik, A.; Bazan, J.F.; Stadtman, T.C. Fetal mouse selenophosphate synthetase 2 (SPS2): Characterization of the cysteine mutant form overproduced in a baculovirus-insect cell system (1997), Proc. Natl. Acad. Sci. USA, 94, 418-421.
[Liu 1997a] Liu, S.Y.; Stadtman, T.C. Selenophosphate synthetase: enzyme labeling studies with [gamma-32P]ATP, [beta-32P]ATP, [8-14C]ATP, and [75Se]selenide (1997), Arch. Biochem. Biophys., 341, 353-359.
[Liu 1997b] Liu, S.Y.; Stadtman, T.C. A non-r4adioactive and two radioactive assays for selenophosphate synthetase activity (1997), BioFactors, 6, 305-309.
[Lacourciere 1999] Lacourciere, G.M.; Stadtman, T.C. Catalytic properties of selenophosphate synthetases: comparison of the selenocysteine-containing enzyme from Haemophilus influenzae with the corresponding cysteine-containing enzyme from Escherichia coli (1999), Proc. Natl. Acad. Sci. USA, 96, 44-48.
[Mullins 1997] Mullins, L.S.; Hong, S.B.; Gibson, G.E.; Walker, H.; Stadtman, T.C.; Raushel, F.M. Identification of a phosphorylated enzyme intermediate in the catalytic mechanism for selenophosphate synthetase (1997), J. Am. Chem. Soc., 119, 6684-6685.
[Guimaraes 1996] Guimaraes, M.J.; Peterson, D.; Vicari, A.; Cocks, B.G.; Copeland, N.G.; Gilbert, D.J.; Jenkins, N.A.; Ferrick, D.A.; Kastelein, R.A.; Bazan, J.F.; Zlotnik, A. Identification of a novel selD homolog from eukaryotes, bacteria, and archaea: Is there an autoregulatory mechanism in selenocysteine metabolism? (1996), Proc. Natl. Acad. Sci. USA, 93, 15086-15091.
[Serras 2001] Serras, F.; Morey, M.; Alsina, B.; Baguna, J.; Corominas, M. The Drosophila selenophosphate synthetase (selD) gene is required for development and cell proliferation (2001), Biofactors, 14, 143-149.
[Morey 2003] Morey, M.; Serras, F.; Corominas, M. Halving the selenophosphate synthetase gene dose confers hypersensitivity to oxidative stress in Drosophila melanogaster (2003), FEBS Lett., 534, 111-114.
[Jayakumar 2004] Jayakumar, P.C.; Musande, V.V.; Shouche, Y.S.; Patole, M.S. The Selenophosphate synthetase gene from Leishmania major (2004), DNA Seq., 15, 66-70.
[Hirosawa-Takamori 2000] Hirosawa-Takamori, M.; Jackle, H.; Vorbruggen, G. The class 2 selenophosphate synthetase gene of Drosophila contains a functional mammalian-type SECIS (2000), EMBO Rep., 1, 441-446.
[Wolfe 2003] Wolfe, M.D. Mechanistic insights revealed through characterization of a novel chromophore in selenophosphate synthetase from Escherichia coli (2003), IUBMB Life, 55, 689-693.
[Kim 1999] Kim, T.S.; Yu, M.H.; Chung, Y.W.; Kim, J.; Choi, E.J.; Ahn, K.; Kim, I.Y. Fetal mouse selenophosphate synthetase 2 (SPS2): biological activities of mutant forms in Escherichia coli (1999), Mol. Cells, 9, 422-428.
[Jin 2004] Jin, J.S.; Baek, S.; Lee, H.; Oh, M.Y.; Koo, Y.E.; Shim, M.S.; Kwon, S.Y.; Jeon, I.; Park, S.Y.; Baek, K.; Yoo, M.A.; Hatfield, D.L.; Lee, B.J. A DNA replication-related element downstream from the initiation site of Drosophila selenophosphate synthetase 2 gene is essential for its transcription (2004), Nucleic Acids Res., 32, 2482-2493.
[Tamura 2004] Tamura, T.; Yamamoto, S.; Takahata, M.; Sakaguchi, H.; Tanaka, H.; Stadtman, T.C.; Inagaki, K. Selenophosphate synthetase genes from lung adenocarcinoma cells: Sps1 for recycling L-selenocysteine and Sps2 for selenite assimilation (2004), Proc. Natl. Acad. Sci. USA, 101, 16162-16167.
[Ogasawara 2005] Ogasawara, Y.; Lacourciere, G.M.; Ishii, K.; Stadtman, T.C. Characterization of potential selenium-binding proteins in the selenophosphate synthetase system (2005), Proc. Natl. Acad. Sci. USA, 102, 1012-1016.
[Xu 2007a] Xu, X.M.; Carlson, B.A.; Irons, R.; Mix, H.; Zhong, N.; Gladyshev, V.N.; Hatfield, D.L. Selenophosphate synthetase 2 is essential for selenoprotein biosynthesis (2007), Biochem. J., 404, 115-120.
[Chung 2006] Chung, H.J.; Yoon, S.I.; Shin, S.H.; Koh, Y.A.; Lee, S.J.; Lee, Y.S.; Bae, S. p53-mediated enhancement of radiosensitivity by selenophosphate synthetase 1 overexpression (2006), J. Cell. Physiol., 209, 131-141.
[Zhang 2008a] Zhang, C.; Meng, Q.; Gai, J.; Yu, D. Cloning and functional characterization of an O-acetylserine(thiol)lyase-encoding gene in wild soybean (Glycine soja) (2008), Mol. Biol. Rep., 35, 527-534.
[Matsumoto 2008] Matsumoto, E.; Sekine, S.; Akasaka, R.; Otta, Y.; Katsura, K.; Inoue, M.; Kaminishi, T.; Terada, T.; Shirouzu, M.; Yokoyama, S. Structure of an N-terminally truncated selenophosphate synthetase from Aquifex aeolicus (2008), Acta Crystallogr. Sect. F, F64, 453-458.
[Gursinsky 2008] Gursinsky, T.; Groebe, D.; Schierhorn, A.; Jaeger, J.; Andreesen, J.R.; Soehling, B. Factors and selenocysteine insertion sequence requirements for the synthesis of selenoproteins from a gram-positive anaerobe in Escherichia coli (2008), Appl. Environ. Microbiol., 74, 1385-1393.
[Haft 2008] Haft, D.H.; Self, W.T. Orphan SelD proteins and selenium-dependent molybdenum hydroxylases (2008), Biol. Direct, 3, 4.
[Xu 2007b] Xu, X.M.; Carlson, B.A.; Zhang, Y.; Mix, H.; Kryukov, G.V.; Glass, R.S.; Berry, M.J.; Gladyshev, V.N.; Hatfield, D.L. New developments in selenium biochemistry: selenocysteine biosynthesis in eukaryotes and archaea (2007), Biol. Trace Elem. Res., 119, 234-241.
[Abe 2008] Abe, K.; Mihara, H.; Nishijima, Y.; Kurokawa, S.; Esaki, N. Functional analysis of two homologous mouse selenophosphate synthetases (2008), Biomed. Res. Trace Elem., 19, 76-79.
[Zhang 2008b] Zhang, Y.; Turanov, A.A.; Hatfield, D.L.; Gladyshev, V.N. In silico identification of genes involved in selenium metabolism: evidence for a third selenium utilization trait (2008), BMC Genomics, 9, 251.
[Pappas 2008] Pappas, A.C.; Zoidis, E.; Surai, P.F.; Zervas, G. Selenoproteins and maternal nutrition (2008), Comp. Biochem. Physiol. B, 151, 361-372.
[Itoh 2008] Itoh, Y.; Sekine, S.I.; Matsumoto, E.; Akasaka, R.; Takemoto, C.; Shirouzu, M.; Yokoyama, S. Structure of selenophosphate synthetase essential for selenium incorporation into proteins and RNAs (2008), J. Mol. Biol., 385, 1456-1469.
[Sculaccio 2008] Sculaccio, S.A.; Rodrigues, E.M.; Cordeiro, A.T.; Magalhaes, A.; Braga, A.L.; Alberto, E.E.; Thiemann, O.H. Selenocysteine incorporation in kinetoplastid: selenophosphate synthetase (SELD) from Leishmania major and Trypanosoma brucei (2008), Mol. Biochem. Parasitol., 162, 165-171.
[Furumiya 2007] Furumiya, K.; Kanaya, K.; Tanabe, K.; Tanaka, Y.; Mizutani, T. Active bovine selenophosphate synthetase 2, not having selenocysteine (2007), Mol. Biol. Rep., 35, 541-549.
[Hoffmann 2007] Hoffmann, P.R.; Hoege, S.C.; Li, P.A.; Hoffmann, F.W.; Hashimoto, A.C.; Berry, M.J. The selenoproteome exhibits widely varying, tissue-specific dependence on selenoprotein P for selenium supply (2007), Nucleic Acids Res., 35, 3963-3973.
[Xu 2007c] Xu, X.; Carlson, B.A.; Mix, H.; Zhang, Y.; Saira, K.; Glass, R.S.; Berry, M.J.; Gladyshev, V.N.; Hatfield, D.L. Biosynthesis of selenocysteine on its tRNA in eukaryotes (2007), PLoS Biol., 5, 96-105.
[Lobanov 2008] Lobanov, A.V.; Hatfield, D.L.; Gladyshev, V.N. Selenoproteinless animals: selenophosphate synthetase SPS1 functions in a pathway unrelated to selenocysteine biosynthesis (2008), Protein Sci., 17, 176-182.
[Yoo 2007] Yoo, M.H.; Xu, X.M.; Turanov, A.A.; Carlson, B.A.; Gladyshev, V.N.; Hatfield, D.L. A new strategy for assessing selenoprotein function: siRNA knockdown/knock-in targeting the 3'-UTR (2007), RNA, 13, 921-929.
[Preabrazhenskaya 2009] Preabrazhenskaya, Y.V.; Kim, I.Y.; Stadtman, T.C. Binding of ATP and its derivatives to selenophosphate synthetase from Escherichia coli (2009), Biochemistry (Moscow), 74, 910-916.
[Shim 2009] Shim, M.S.; Kim, J.Y.; Jung, H.K.; Lee, K.H.; Xu, X.M.; Carlson, B.A.; Kim, K.W.; Kim, I.Y.; Hatfield, D.L.; Lee, B.J. Elevation of glutamine level by selenophosphate synthetase 1 knockdown induces megamitochondrial formation in Drosophila cells (2009), J. Biol. Chem., 284, 32881-32894.
[Wang 2009] Wang, K.T.; Wang, J.; Li, L.F.; Su, X.D. Crystal structures of catalytic intermediates of human selenophosphate synthetase 1 (2009), J. Mol. Biol., 390, 747-759.
[Kim 2010] Kim, J.Y.; Lee, K.H.; Shim, M.S.; Shin, H.; Xu, X.M.; Carlson, B.A.; Hatfield, D.L.; Lee, B.J. Human selenophosphate synthetase 1 has five splice variants with unique interactions, subcellular localizations and expression patterns (2010), Biochem. Biophys. Res. Commun., 397, 53-58.
[Han 2012] Han, Y.H.; Zhang, Z.W.; Shao, C.; Li, S.; Xu, S.W.; Wang, X.L. The expression of chicken selenoprotein W, selenocysteine-synthase (SecS), and selenophosphate synthetase-1 (SPS-1) in CHO-K1 cells (2012), Biol. Trace Elem. Res., 148, 61-68.
[Lee 2011] Lee, K.H.; Shim, M.S.; Kim, J.Y.; Jung, H.K.; Lee, E.; Carlson, B.A.; Xu, X.M.; Park, J.M.; Hatfield, D.L.; Park, T.; Lee, B.J. Drosophila selenophosphate synthetase 1 regulates vitamin B6 metabolism: prediction and confirmation (2011), BMC Genomics, 12, 426.
[Yeh 2012] Yeh, M.S.; Huang, C.J.; Guo, C.H.; Liu, K.F.; Tsai, I.H.; Cheng, W. Identification and cloning of a selenophosphate synthetase (SPS) from tiger shrimp, Penaeus monodon, and its transcription in relation to molt stages and following pathogen infection (2012), Dev. Comp. Immunol., 36, 21-30.
[Noinaj 2012] Noinaj, N.; Wattanasak, R.; Lee, D.Y.; Wally, J.L.; Piszczek, G.; Chock, P.B.; Stadtman, T.C.; Buchanan, S.K. Structural insights into the catalytic mechanism of Escherichia coli selenophosphate synthetase (2012), J. Bacteriol., 194, 499-508.
[Costa 2011] Costa, F.C.; Oliva, M.A.; de Jesus, T.C.; Schenkman, S.; Thiemann, O.H. Oxidative stress protection of Trypanosomes requires selenophosphate synthase (2011), Mol. Biochem. Parasitol., 180, 47-50.
[Stock 2010] Stock, T.; Selzer, M.; Rother, M. In vivo requirement of selenophosphate for selenoprotein synthesis in archaea (2010), Mol. Microbiol., 75, 149-160.
[Faim 2013] Faim, L.M.; Rosa e Silva, I.; Bertacine Dias, M.V.; DMuniz Pereira, H.; Brandao-Neto, J.; Alves da Silva, M.T.; Thiemann, O.H. Crystallization and preliminary X-ray diffraction analysis of selenophosphate synthetases from Trypanosoma brucei and Leishmania major (2013), Acta Crystallogr. Sect. F, 69, 864-867.
[Tobe 2016] Tobe, R.; Carlson, B.A.; Huh, J.H.; Castro, N.P.; Xu, X.M.; Tsuji, P.A.; Lee, S.G.; Bang, J.; Na, J.W.; Kong, Y.Y.; Beaglehole, D.; Southon, E.; Seifried, H.; Tessarollo, L.; Salomon, D.S.; Schweizer, U.; Gladyshev, V.N.; Hatfield, D.L.; Lee, B.J. Selenophosphate synthetase 1 is an essential protein with roles in regulation of redox homoeostasis in mammals (2016), Biochem. J., 473, 2141-2154.
[Kamada 2016] Kamada, S.; Okugochi, T.; Asano, K.; Tobe, R.; Mihara, H.; Nemoto, M.; Inagaki, K.; Tamura, T. A non-radioactive assay for selenophosphate synthetase activity using recombinant pyruvate pyrophosphate dikinase from Thermus thermophilus HB8 (2016), Biosci. Biotechnol. Biochem., 80, 1970-1972.
[Mariotti 2015] Mariotti, M.; Santesmasses, D.; Capella-Gutierrez, S.; Mateo, A.; Arnan, C.; Johnson, R.; D'Aniello, S.; Yim, S.H.; Gladyshev, V.N.; Serras, F.; Corominas, M.; Gabaldon, T.; Guigo, R. Evolution of selenophosphate synthetases: emergence and relocation of function through independent duplications and recurrent subfunctionalization (2015), Genome Res., 25, 1256-1267.
[Preobrazhenskaya 2013] Preobrazhenskaya, Y.V.; Stenko, A.I.; Shvarts, M.V.; Lugovtsev, V.Y. Binding stoichiometry of a recombinant selenophosphate synthetase with one synonymic substitution E197D to a fluorescent nucleotide analog of ATP, TNP-ATP (2013), J. Amino Acids, 2013, 983565.
[Fuessl 2014] Fuessl, M.; Reinders, J.; Oefner, P.J.; Heinze, J.; Schrempf, A. Selenophosphate synthetase in the male accessory glands of an insect without selenoproteins (2014), J. Insect Physiol., 71, 46-51.
[Li 2016] Li, G.; Liu, L.; Li, P.; Chen, L.; Song, H.; Zhang, Y. Gene expression profiling of selenophosphate synthetase 2 knockdown in Drosophila melanogaster (2016), Metallomics, 8, 354-365.
[Oudouhou 2017] Oudouhou, F.; Casu, B.; Dopgwa Puemi, A.S.; Sygusch, J.; Baron, C. Analysis of Novel interactions between components of the selenocysteine biosynthesis pathway, SEPHS1, SEPHS2, SEPSECS, and SECp43 (2017), Biochemistry, 56, 2261-2270 .
[Na 2018] Na, J.; Jung, J.; Bang, J.; Lu, Q.; Carlson, B.A.; Guo, X.; Gladyshev, V.N.; Kim, J.; Hatfield, D.L.; Lee, B.J. Selenophosphate synthetase 1 and its role in redox homeostasis, defense and proliferation (2018), Free Radic. Biol. Med., 127, 190-197 .
[Scortecci 2020] Scortecci, J.F.; Serrao, V.H.B.; Fernandes, A.F.; Basso, L.G.M.; Gutierrez, R.F.; Araujo, A.P.U.; Neto, M.O.; Thiemann, O.H. Initial steps in selenocysteine biosynthesis The interaction between selenocysteine lyase and selenophosphate synthetase (2020), Int. J. Biol. Macromol., 156, 18-26 .
[da Silva 2020] da Silva, M.T.A.; Silva, I.R.E.; Faim, L.M.; Bellini, N.K.; Pereira, M.L.; Lima, A.L.; de Jesus, T.C.L.; Costa, F.C.; Watanabe, T.F.; Pereira, H.D.; Valentini, S.R.; Zanelli, C.F.; Borges, J.C.; Dias, M.V.B.; da Cunha, J.P.C.; Mittra, B.; Andrews, N.W.; Thiemann, O.H. Trypanosomatid selenophosphate synthetase structure, function and interaction with selenocysteine lyase (2020), PLoS Negl. Trop. Dis., 14, e0008091 .
[McAllister 2017] McAllister, K.N.; Bouillaut, L.; Kahn, J.N.; Self, W.T.; Sorg, J.A. Using CRISPR-Cas9-mediated genome editing to generate C. difficile mutants defective in selenoproteins synthesis (2017), Sci. Rep., 7, 14672 .